Organism: Ehrlichia sennetsu (strain ATCC VR-367 / Miyayama) (Neorickettsia sennetsu)

Sub-pathway: succinate from succinyl-CoA (ligase route)
Step 1 of 1: Succinate--CoA ligase [ADP-forming] subunit beta, gene sucC (NSE_0251), UniProt Q2GEF1, EC 6.2.1.5
  succinyl-CoA + ADP + phosphate => succinate + ATP + CoA [RHEA:17661]
  succinyl-CoA + GDP + phosphate => GTP + succinate + CoA [RHEA:22120]
  Cofactors: Mg(2+)
  Evidence for the pathway: by sequence model

Pathway: tricarboxylic acid cycle (carbohydrate metabolism) in Ehrlichia sennetsu (strain ATCC VR-367 / Miyayama) (Neorickettsia sennetsu).
